Regulated entity: HIP1
Type: protein
Organism: Homo sapiens
Identifier: O00291
Protein name: Huntingtin-interacting protein 1

Curated causal relations that act on it:
1. AP-2 complex (complex: AP2A2, AP2S1, AP2B1, AP2M1) up-regulates the activity of HIP1 by binding.
  Evidence (PMID 11517213; Rattus norvegicus): HIP1 functions in clathrin-mediated endocytosis through binding to clathrin and adaptor protein 2. Here we demonstrate that HIP1 colocalizes with markers of clathrin-mediated endocytosis in neuronal cells and is highly enriched on clathrin-coated vesicles (CCVs) purified from brain homogenates. HIP1 binds to the clathrin adaptor protein 2 (AP2) and the terminal domain of the clathrin heavy chain, predominantly through a small fragment encompassing amino acids 276–335
2. BCL2L1 (Bcl-2-like protein 1) down-regulates HIP1 (indirect).
  Evidence (PMID 11007801; Homo sapiens): Hip-1 activity was found to be independent of the ded-containing caspase 8 but was significantly inhibited by the antiapoptotic protein bcl-x(l), implicating the intrinsic pathway of apoptosis in hip-1-induced cell death.